# Transferred to 4.4.1.13
EC 4.4.1.6
Class: Lyases > Carbon-sulfur lyases > Carbon-sulfur lyases (only sub-subclass identified to date)

[Comment]
- Transferred entry: S-alkylcysteine lyase. Now included in EC 4.4.1.13, cysteine-S-conjugate beta-lyase

[History]
- EC 4.4.1.6 created 1965, deleted 1972, reinstated 1976, deleted 2018
